Organism: Pseudomonas aeruginosa PAO1
Location: Cytoplasmic
General function: regulation of transcription, DNA-templated
Specific function: sequence-specific DNA binding transcription factor activity

Protein: probable transcriptional regulator (PA2834)